Curated chemical-gene interactions, Comparative Toxicogenomics Database
Organism: Oryctolagus cuniculus

The compound results in increased activity of protein:
- CAT (PMID 29197058)

The compound results in increased expression of protein:
- CEACAM5 (PMID 29197058)

The compound results in decreased activity of protein:
- GPT (PMID 29197058)

The compound results in increased expression of mRNA:
- IL6 (PMID 29197058)

The compound results in decreased expression of mRNA:
- TNF (PMID 29197058)

Interactions in context:
- ACOX1 protein results in decreased activity of the compound (PMID 16153789)
- ACOX1 protein results in decreased activity of the compound analog (PMID 16153789)

Effects on cell and tissue processes:
- the compound results in decreased alkaline phosphatase activity, in Serum (PMID 29197058)
- the compound results in increased apoptotic process, in Liver (PMID 29197058)
- the compound results in decreased D-glutamyltransferase activity, in Serum (PMID 29197058)
- the compound results in decreased glutathione biosynthetic process, in Liver (PMID 29197058)
- the compound results in increased glutathione transferase activity, in Liver (PMID 29197058)
- the compound results in decreased L-aspartate:2-oxoglutarate aminotransferase activity, in Serum (PMID 29197058)
- the compound results in increased leukocyte migration involved in inflammatory response, in Liver (PMID 29197058)
- the compound results in increased lipid catabolic process, in Liver (PMID 29197058)

Compound: Thiamethoxam (MeSH D000077922)
